10 reactions in ModelSEED biochemistry, ordered through shared intermediates.

1. PPi + AMP + alpha-Linolenoyl-CoA <=> ATP + CoA + Linolenate
  LINOLENOYL-RXN.c, rxn20045; EC 6.2.1.3; dG'0 3.2 +/- 1.6 kcal/mol (dGPredictor)
2. H+ + 3-oxo-eicosatrienoyl [acp] + NADH-P-OR-NOP <=> 3-hydroxy-eicosatrienoyl [acp] + NAD-P-OR-NOP
  RXN-12994.c, rxn23297; EC 1.1.1.100
3. 3-hydroxy-eicosatrienoyl [acp] <=> H2O + eicosatrienoyl-2-enoyl [acp]
  RXN-13001.c, rxn23304; EC 4.2.1.-
4. NADH + H+ + eicosatrienoyl-2-enoyl [acp] <=> NAD + EICOSATRIENOYL-ACP
  RXN-12997.c, rxn23300; EC 1.3.1.-
5. NAD-P-OR-NOP + 3-hydroxy-eicosatrienoyl-CoA <=> H+ + NADH-P-OR-NOP + 3-oxo-eicosatrienoyl-CoA
  unnamed reaction, rxn40562; EC 1.1.1.330
6. H+ + Malonyl-CoA + alpha-Linolenoyl-CoA <=> CoA + CO2 + 3-oxo-eicosatrienoyl-CoA
  unnamed reaction, rxn44578
7. 3-hydroxy-eicosatrienoyl-CoA <=> H2O + (2E,11Z,14Z,17Z)-eicosatetraenoyl-CoA
  unnamed reaction, rxn40580; EC 4.2.1.134; dG'0 0.6 +/- 0.4 kcal/mol (eQuilibrator)
8. NADH + H+ + (2E,11Z,14Z,17Z)-eicosatetraenoyl-CoA => NAD + (11Z,14Z,17Z)-icosa-11,14,17-trienoyl-CoA
  unnamed reaction, rxn42433; dG'0 -15.5 +/- 0.4 kcal/mol (eQuilibrator)
9. O2 + 2 H+ + (11Z,14Z,17Z)-icosa-11,14,17-trienoyl-CoA + 2 FERROCYTOCHROME-B5 <=> 2 H2O + (8Z,11Z,14Z,17Z)-Icosatetraenoyl-CoA + 2 FERRICYTOCHROME-B5
  unnamed reaction, rxn46503
10. O2 + 2 H+ + (8Z,11Z,14Z,17Z)-Icosatetraenoyl-CoA + 2 FERROCYTOCHROME-B5 <=> 2 H2O + eicosapentaenoyl CoA + 2 FERRICYTOCHROME-B5
  eicosatetraenoyl-CoA delta5 desaturase, rxn47257

These steps belong to the MetaCyc pathway icosapentaenoate biosynthesis III (8-desaturase, mammals).
Classes: Icosapentaenoate Biosynthesis; Polyunsaturated Fatty Acid Biosynthesis; Unsaturated Fatty Acid Biosynthesis; Fatty Acid Biosynthesis; Fatty Acid and Lipid Biosynthesis